acetohydroxamic acid
organism not stated, Comparative Toxicogenomics Database, MeSH C006358

Interactions in context:
- acetohydroxamic acid binds to and results in decreased activity of MMP1 protein (PMID 16522091)
- acetohydroxamic acid binds to and results in decreased activity of MMP3 protein (PMID 15237990, 16522091)
